Organism: Homo sapiens
Source: OmniPath curated transcription factor targets

Targets, with the resources that list them (18):
- CFLAR (CASP8 and FADD like apoptosis regulator): CollecTRI, TRRUST; PMID 15540114, 20087862
- TNFRSF10B (TNF receptor superfamily member 10b): CollecTRI, TRRUST; PMID 15964798
- DIRAS3 (DIRAS family GTPase 3): CollecTRI, TRRUST; PMID 16158053
- RELA (RELA proto-oncogene, NF-kB subunit): CollecTRI, TRRUST; PMID 15964798
- TP53 (tumor protein p53): CollecTRI, TRRUST; PMID 15964798
- PRL (prolactin): CollecTRI, TRRUST; PMID 12609987
- CITED2 (Cbp/p300 interacting transactivator with ED-rich tail 2): CollecTRI, TRRUST; PMID 18054336
- IGFBP1 (insulin like growth factor binding protein 1): CollecTRI, TRRUST; PMID 12609987
- STAT6 (signal transducer and activator of transcription 6): CollecTRI, TRRUST; PMID 21106524
- HSPA5 (heat shock protein family A (Hsp70) member 5): CollecTRI, TRRUST; PMID 19417144
- MMP13 (matrix metallopeptidase 13): CollecTRI, TRRUST; PMID 18054336
- ESR1 (estrogen receptor 1): CollecTRI, TRRUST; PMID 19185986
- CDKN2A (cyclin dependent kinase inhibitor 2A): CollecTRI, TRRUST; PMID 19122829
- IL18 (interleukin 18): CollecTRI, TRRUST; PMID 11944905
- MEF2A (myocyte enhancer factor 2A): CollecTRI, TRRUST; PMID 12242305, 15194749
- APP (amyloid beta precursor protein): CollecTRI, TRRUST; PMID 20145244
- MYEF2 (myelin expression factor 2): CollecTRI, TRRUST; PMID 10487760
- NFKB1 (nuclear factor kappa B subunit 1): CollecTRI, TRRUST; PMID 15964798

Transcription factor: HDAC9 (histone deacetylase 9)
